Pathway: glycolysis
Organism: Lactuca sativa (Garden lettuce)

Class: Carbohydrate degradation

Sub-pathway: D-glyceraldehyde 3-phosphate from glycerone phosphate
Step 1 of 1: Triosephosphate isomerase, cytosolic, UniProt P48493, EC 5.3.1.1
  D-glyceraldehyde 3-phosphate = dihydroxyacetone phosphate [RHEA:18585]
  Location: Cytoplasm
  Evidence for the pathway: by sequence model
